EYA3 (eyes absent homolog 3 (Drosophila))
Signalling relations curated in SPIKE. Organism: Homo sapiens.

Member of: EYA (family)
Upstream: ATM regulates (effect not stated) EYA3 by phosphorylation [Matsuoka 2007, PMID 17525332]
Upstream: ATR regulates (effect not stated) EYA3 by phosphorylation. Stokes et al (Comb Lab) [Stokes 2007, PMID 18077418]
Downstream: EYA3 activates (+) H2AX by dephosphorylation [Krishnan 2009, PMID 19351884] [Cook 2009, PMID 19234442]
Interacts with: TAF1 (IP) [PMID 16713569]; RERE (IP) [PMID 16713569]; CPSF6 (IP) [PMID 16713569]; CSNK2B (IP) [PMID 16713569]; PTBP1 (IP) [PMID 16713569]; RBPMS (IP) [PMID 16713569]; QKI (IP) [PMID 16713569]; SIX5 (IP) [PMID 16713569]